SHP1 (SGD:S000000154)
GO-CAM causal activity model. Organism: Saccharomyces cerevisiae S288C.

Annotated activities:
- SHP1 acts in glycogen metabolic process [mutant phenotype: PMID 7891699]
- SHP1 acts in ERAD pathway [mutant phenotype: PMID 21148305]
- SHP1 acts in ascospore formation [mutant phenotype: PMID 7891699]
- SHP1 acts in sister chromatid biorientation [mutant phenotype: PMID 20483956]
- SHP1 acts in autophagosome assembly [mutant phenotype: PMID 20855502]
- SHP1 acts in piecemeal microautophagy of the nucleus [mutant phenotype: PMID 20855502]
- SHP1 acts in proteasome-mediated ubiquitin-dependent protein catabolic process [mutant phenotype: PMID 15258615]
- SHP1 has protein phosphatase regulator activity [mutant phenotype: PMID 23418575]
Other statements:
- SHP1 (located in cytoplasm) [high throughput direct assay: PMID 14562095]
- SHP1 (located in cytosol) [high throughput direct assay: PMID 26928762]
- SHP1 (located in nucleus) [high throughput direct assay: PMID 26928762]